Caption: Biosynthesis of hirsutellones. (A) Three homologous clusters discussed in this work. Note: pydY and pydE are at ends of separate contigs. PKS-NRPS domains: KS, ketosynthase; MAT, malonyl-CoA:ACP transacylase; DH, dehydratase; MT, methyltransferase; KR, ketoreductase; ACP, acyl-carrier protein; C, condensation; A, adenylation; T, thiolation; R, reductase. ER, enoylreductase; MDR, medium-chain dehydrogenases/reductases; HP, hypothetical protein. (B) Metabolic profiling upon expressions of pyd genes in A. nidulans. The peak labeled with * is linoleic acid. (C) Reconstitution of gka pathway in A. nidulans led to biosynthesis of 4 and 4b. (D) Proposed biosynthetic pathway of 3, 4 and 14.
Paper: Biosynthesis of para-Cyclophane Containing Hirsutellone-Family of Fungal Natural Products. Masao Ohashi, et al. J Am Chem Soc. ;143(15):5605-5609. PMC8094548, F2
Pathway figure: Biosynthesis of para-Cyclophane Containing Hirsutellone-Family of Fungal Natural Products
